# Cystathionine gamma-synthase (gene METB, UniProt Q9ZMW7, HMDBP14002); also called CGS, O-succinylhomoserine (thiol)-lyase

Organism: Helicobacter pylori J99
EC: 2.5.1.48
Specific function: Catalyzes the formation of L-cystathionine from O-succinyl-L-homoserine (OSHS) and L-cysteine, via a gamma-replacement reaction. In the absence of thiol, catalyzes gamma-elimination to form 2-oxobutanoate, succinate and ammonia (By similarity).
Domains: Cys_Met_Meta_PP (PF01053)

## Associated metabolites
O-Succinyl-L-homoserine

## Pathways
Biosynthesis of amino acids (map01230); Biosynthesis of secondary metabolites (map01110); Cysteine and methionine metabolism (map00270); Selenocompound metabolism (map00450)

## Gene Ontology
Biological process: methionine biosynthetic process; transsulfuration
Cellular component: cytoplasm
Molecular function: pyridoxal phosphate binding; cystathionine gamma-synthase activity (acts on O-phosphohomoserine); cystathionine gamma-synthase activity

## References
PMID 9923682